SGO1 (SGD:S000005599)
GO-CAM causal activity model. Organism: Saccharomyces cerevisiae S288C.

Annotated activities:
- SGO1 acts in establishment of protein localization to chromosome (happens during mitotic M phase; input RTS1; ends in condensed chromosome, centromeric region) [mutant phenotype: PMID 24945276]
- SGO1 acts in obsolete centromere complex assembly [mutant phenotype: PMID 22365852]
- SGO1 acts in positive regulation of maintenance of meiotic sister chromatid cohesion [genetic interaction, mutant phenotype: PMID 15062096]
- SGO1 acts in sister chromatid biorientation [mutant phenotype: PMID 17980598, PMID 18081426, PMID 25236599]
- SGO1 acts in meiotic sister chromatid segregation [mutant phenotype: PMID 14730319, PMID 15062096]
- SGO1 acts in establishment of protein localization to chromosome (part of mitotic cell cycle) [mutant phenotype: PMID 24945276]
- SGO1 acts in establishment of protein localization (input RTS1) [mutant phenotype: PMID 25236599]
- SGO1 acts in establishment of protein localization to chromosome (input YCG1) [mutant phenotype: PMID 24945276]
- SGO1 acts in meiotic sister chromatid separation [mutant phenotype: PMID 15062096]
- SGO1 acts in mitotic spindle assembly checkpoint signaling [genetic interaction, mutant phenotype: PMID 15637284]
- SGO1 acts in establishment of protein localization to chromosome (input SMC2) [mutant phenotype: PMID 24945276]
- SGO1 has no recorded molecular function [no data found: GO_REF:0000015]
- SGO1 acts in kinetochore organization [direct assay, mutant phenotype: PMID 22365852]
- SGO1 acts in maintenance of meiotic sister chromatid cohesion [mutant phenotype: PMID 14752166]
- SGO1 acts in establishment of protein localization (happens during mitotic M phase; input RTS1; ends in condensed chromosome, centromeric region) [direct assay: PMID 25236599]
- SGO1 acts in mitotic sister chromatid segregation [genetic interaction, mutant phenotype: PMID 14730319, PMID 15062096, PMID 15637284]
Other statements:
- SGO1 (located in condensed chromosome, centromeric region) [direct assay: PMID 14730319]
- SGO1 (located in condensed chromosome, centromeric region) [direct assay: PMID 16357219]
- SGO1 (located in condensed chromosome, centromeric region) [direct assay: PMID 28980861]
- SGO1 (located in condensed chromosome, centromeric region) [mutant phenotype: PMID 28980861]
- SGO1 (located in kinetochore) [direct assay: PMID 14730319]
- SGO1 (located in kinetochore) [direct assay: PMID 15062096]
- SGO1 (located in nucleus) [high throughput direct assay: PMID 14562095]